MNXR197569: dihydroflavonol 4-reductase (dihydrokaempferol 4-reductase) family (BAN)

Reaction: (-)-epicatechin (MNXM1371117) + 2 NADPH (MNXM738702) = IdB 1027 (MNXM1372543) + 2 NADP(+) (MNXM5)
Not balanced or not checked.
Compounds:
- (-)-epicatechin (MNXM1371117; chebi:90), C15H14O6, charge 0, SMILES OC1=CC2=C(C[C@@H](O)[C@@H](C3=CC(O)=C(O)C=C3)O2)C(O)=C1
- NADPH (MNXM738702; chebi:57783), C21H26N7O17P3, charge -4, SMILES NC(=O)C1=CN([C@@H]2O[C@H](COP(=O)([O-])OP(=O)([O-])OC[C@H]3O[C@@H](N4C=NC5=C4N=CN=C5N)[C@H](OP(=O)([O-])[O-])[C@@H]3O)[C@@H](O)[C@H]2O)C=CC1
- IdB 1027 (MNXM1372543; seedM:cpd03502), C15H9O6, charge -1, SMILES O=C1C=C([O-])C2=CC(=O)C(C3=CC=C(O)C(O)=C3)OC2=C1
- NADP(+) (MNXM5; chebi:58349), C21H25N7O17P3, charge -3, SMILES NC(=O)C1=CC=C[N+]([C@@H]2O[C@H](COP(=O)([O-])OP(=O)([O-])OC[C@H]3O[C@@H](N4C=NC5=C4N=CN=C5N)[C@H](OP(=O)([O-])[O-])[C@@H]3O)[C@@H](O)[C@H]2O)=C1
EC numbers: 1.3.1.77 (anthocyanidin reductase [(2R,3R)-flavan-3-ol-forming])

The same reaction in each source database:
- ModelSEED rxn04397 (dihydroflavonol 4-reductase (dihydrokaempferol 4-reductase) family (BAN); R_R06542_c; flavan-3-ol:NADP+ oxidoreductase): 2 NADP + 6 H+ + IdB 1027 = 2 NADPH + (-)-Epicatechin
